# Dephosphorylated cyclin-dependent kinase 1 (Cyclin-dependent kinase 1, CDC28, UniProt P00546)

Organism: Saccharomyces cerevisiae S288C
EC: 2.7.11.22

## Regulation
M-phase inducer phosphatase activates (+) Dephosphorylated cyclin-dependent kinase 1

## Function
Cyclin-dependent kinase (CDK) catalytic subunit; master regulator of mitotic and meiotic cell cycles; alternately associates with G1, S, G2/M phase cyclins, which provide substrate specificity; regulates basal transcription, chromosome dynamics, growth, morphogenesis; transcript induction in osmostress involves antisense RNA; human homologs CDK1, CDK2, CDK3 can each complement yeast cdc28 thermosensitive mutants; human CDK1, CDK2 can each complement yeast cdc28 null mutant . - Yeast Genome